PdxR2 regulon
Brachybacterium faecium DSM 4810, RegPrecise 3

Biological process: Pyridoxine biosynthesis
Effector: Pyridoxal-5-phosphate
Regulator family: GntR/MocR
Regulator locus tag: Bfae_00360
Regulog: PdxR2 - Micrococcineae
Regulator type: Transcription factor
Size: 2 genes in 2 operons
Method: comparative genomics reconstruction; positions are relative to the first gene's start codon

Regulated operons:
Operon pdxS
  Site: TTTGGCACAGATCAAT at -84 (score 4.1)
  pdxS (Bfae_00350): Pyridoxine biosynthesis glutamine amidotransferase, synthase subunit (EC 2.4.2.-)
Operon pdxR2
  Site: ATTGATCTGTGCCAAA at -114 (score 4.1)
  pdxR2 (Bfae_00360): Predicted transcriptional regulator of pyridoxine metabolism, GntR/MocR family
